Reactions with no subsystem in Shigella flexneri 2a str. 2457T
Subsystem of iS_1188, a genome-scale metabolic model of Shigella flexneri 2a str. 2457T. It holds 12 reactions and 12 genes.

reaction | equation | compartment | EC | gene rule | PMID
CHOLD: Choline dehydrogenase | Choline + NAD+ -> Betaine aldehyde + H+ + NADH | cytosol | 1.1.1.1 | adhE [S1326] or yiaY [S4141] | -
DHACOAH: 2,3-dehydroadipyl-CoA hydratase | 2,3-dehydroadipyl-CoA + H2O -> (3S)-3-Hydroxyadipyl-CoA | cytosol | 4.2.1.17 | fadB [S3830] or S2554 | -
SBDH: L-sorbosone dehydrogenase | NADP+ + D-Sorbitol 6-phosphate -> H+ + NADPH + Sorbose 1-phosphate | cytosol | - | sorE [S3642] | -
GLCTR3: Glucosyltransferase III (LPS core synthesis) | Glucosyl-galactosyl-glucosyl-inner core oligosaccharide lipid A + UDPglucose -> Glucosyl-glucosyl-galactosyl-glucosyl-inner core oligosaccharide lipid A + H+ + UDP | cytosol | - | waaJ [S4104] | -
URFGTT | 2-Octaprenyl-6-methoxy-1,4-benzoquinone + S-Adenosyl-L-methionine -> 2-Octaprenyl-3-methyl-6-methoxy-1,4-benzoquinone + S-Adenosyl-L-homocysteine + H+ | cytosol | 2.1.1.163, 2.1.1.201 | ubiE [S3843] | -
RAFH: Raffinose hydrolyzing enzyme | H2O + Raffinose C18H32O16 -> D-Fructose + Melibiose | cytosol | 3.2.1.26 | S2470 | -
DMALRED: (S)-Malate:(acceptor) oxidoreductase | FAD + L-Malate -> FADH2 + Oxaloacetate | cytosol | 1.1.5.4 | mqo | -
AMMQT8_2: S-adenosylmethione:2-demethylmenaquinone methyltransferase | 2-Demethylmenaquinone 8 + S-Adenosyl-L-methionine -> S-Adenosyl-L-homocysteine + H+ + Menaquinone 8 | cytosol | - | ubiE [S3843] | -
PPOR: Phenylpyruvate:oxygen oxidoreductase (hydroxylating,decarboxylating) | O2 + Phenylpyruvate -> 2-Hydroxyphenylacetate + CO2 | cytosol | 1.13.11.27 | S4548 | -
FFSD: Beta-fructofuranosidase | H2O + Sucrose 6-phosphate -> D-Fructose + D-Glucose 6-phosphate | cytosol | 3.2.1.26 | S2470 | -
LYSAM: Lysine 2,3-aminomutase | L-Lysine -> (3S)-3,6-Diaminohexanoate | cytosol | 5.4.3.2 | yjeK [S4569] | -
MALt5: Na+/malate symporter | L-Malate [extracellular space] + Sodium [extracellular space] -> L-Malate [periplasm] + Sodium [periplasm] | several | - | ybhI [S0938] | -

Genes: adhE, yiaY, fadB, S2554, sorE, waaJ, ubiE, S2470, mqo, S4548, yjeK, ybhI